Organism: Homo sapiens
Source: CollecTRI
Content: signed transcription factor to target gene interactions collected from curated and text-mined resources

Activated targets (2):
- PPARG (peroxisome proliferator activated receptor gamma): SIGNOR; PMID 21728997
- CEBPA (CCAAT enhancer binding protein alpha): SIGNOR; PMID 21728997

Transcription factor: CREBL2 (cAMP responsive element binding protein like 2)
